A biochemical reaction

## Equation
Aflatoxin B1-exo-8,9-epoxide + H2O <=> Aflatoxin B1 diol

## Compounds
- H2O (C00001, H2O)
- Aflatoxin B1-exo-8,9-epoxide (C19586, C17H12O7)
- Aflatoxin B1 diol (C19588, C17H14O8)

## Substrate-product pairs
- Aflatoxin B1-exo-8,9-epoxide / Aflatoxin B1 diol (RC02528)

## Pathways
- Metabolism of xenobiotics by cytochrome P450 (map00980)

The reaction described above: epoxide hydrolase
KEGG reaction R09410

## Enzymes
- and (EC 3.3.2.9)

## Orthologs
- microsomal epoxide hydrolase (EPHX1, K01253): human EPHX1
